MNXR193085: reaction in the MetaNetX namespace

Reaction: 3-Hydroxypropenoate (MNXM1368840) = 3-oxopropanoate (MNXM1368841) + H(+) (MNXM1)
Mass and charge balanced.

The same reaction in each source database:
- MetaCyc RXN-21381: 3-hydroxypropenoate => 3-oxopropanoate
